MNXR172913: trans-aconitate 2-methyltransferase

Reaction: S-adenosyl-L-homocysteine (MNXM1102167) + Unknown (MNXM1104963) = (S)-S-adenosyl-L-methionine (MNXM1363766) + tricarballylate (MNXM4854)
Not balanced or not checked.
Compounds:
- S-adenosyl-L-homocysteine (MNXM1102167; chebi:57856), C14H20N6O5S, charge 0, SMILES NC1=NC=NC2=C1N=CN2[C@@H]1O[C@H](CSCC[C@H]([NH3+])C(=O)[O-])[C@@H](O)[C@H]1O
- Unknown (MNXM1104963; sabiorkM:7)
- (S)-S-adenosyl-L-methionine (MNXM1363766; chebi:142094), C15H23N6O5S, charge 1, SMILES C[S@@+](CC[C@H]([NH3+])C(=O)[O-])C[C@H]1O[C@@H](N2C=NC3=C2N=CN=C3N)[C@H](O)[C@@H]1O
- tricarballylate (MNXM4854; chebi:62517), C6H5O6, charge -3, SMILES O=C([O-])CC(CC(=O)[O-])C(=O)[O-]
EC numbers: 2.1.1.144 (trans-aconitate 2-methyltransferase); 2.1.1.145 (trans-aconitate 3-methyltransferase)

The same reaction in each source database:
- SABIO-RK 15140: S-Adenosyl-L-methionine + Tricarballylate = Unknown + S-Adenosyl-L-homocysteine
